Organism: Paraburkholderia phytofirmans (strain DSM 17436 / LMG 22146 / PsJN) (Burkholderia phytofirmans)

Sub-pathway: CMP-3-deoxy-D-manno-octulosonate from 3-deoxy-D-manno-octulosonate and CTP
Step 1 of 1: 3-deoxy-manno-octulosonate cytidylyltransferase 1, gene kdsB1 (Bphyt_3198), UniProt B2T6M3, EC 2.7.7.38
  3-deoxy-alpha-D-manno-oct-2-ulosonate + CTP = CMP-3-deoxy-beta-D-manno-octulosonate + diphosphate [RHEA:23448]
  Location: Cytoplasm
  Evidence for the pathway: by sequence model
Step 1 of 1: 3-deoxy-manno-octulosonate cytidylyltransferase 2, gene kdsB2 (Bphyt_6258), UniProt B2TAY9, EC 2.7.7.38
  3-deoxy-alpha-D-manno-oct-2-ulosonate + CTP = CMP-3-deoxy-beta-D-manno-octulosonate + diphosphate [RHEA:23448]
  Location: Cytoplasm
  Evidence for the pathway: by sequence model

Pathway: CMP-3-deoxy-D-manno-octulosonate biosynthesis (nucleotide-sugar biosynthesis) in Paraburkholderia phytofirmans (strain DSM 17436 / LMG 22146 / PsJN) (Burkholderia phytofirmans).
